Reaction catalysed:
- Transfer of a glycerophospho group from one membrane-derived oligosaccharide to another

This is EC 2.7.8.21, membrane-oligosaccharide glycerophosphotransferase.
Other names: periplasmic phosphoglycerotransferase; phosphoglycerol cyclase
Class: Transferases (EC 2.-.-.-) > Transferring phosphorus-containing groups (EC 2.7.-.-) > Transferases for other substituted phosphate groups (EC 2.7.8.-)
Comments:
- beta-linked glucose residues in simple glucosides, such as gentiobiose, can act as acceptors.
- In the presence of low concentrations of acceptor, free cyclic 1,2-phosphoglycerol is formed.
